Terbutaline
Rattus norvegicus, Comparative Toxicogenomics Database, MeSH D013726

Terbutaline results in increased expression of mRNA:
- Atp1a1, Scnn1a (PMID 9700104)
- Aqp4 (PMID 9409467)
- Fos (PMID 7544033)
- Il6 (PMID 11096136)
- Phgdh (PMID 12423672)

Terbutaline results in increased activity of protein:
- Adrb2 (PMID 11164953)
- Aoc1 (PMID 2860926)
- G6pd (PMID 1978808)
- Odc1 (PMID 2472593)

Terbutaline results in increased expression of protein:
- Gfap, Nefl (PMID 14610225)
- Atp1a1 (PMID 19880505)

Terbutaline results in decreased expression of protein:
- Chat (PMID 29524569)
- Ngf (PMID 11325809)

Terbutaline affects the expression of mRNA:
- Il6, Tnf (PMID 10525314)

Terbutaline affects the expression of protein:
- Il6, Tnf (PMID 10525314)

Terbutaline results in decreased expression of mRNA:
- Ngf (PMID 11325809)
- Tnf (PMID 12423672)

Terbutaline results in increased secretion of protein:
- Sftpb, Sftpc (PMID 11704537)

Terbutaline binds to protein:
- Adrb2 (PMID 19098126)

Terbutaline affects the localization of protein:
- Gnas (PMID 12376418)

Terbutaline results in increased localization of protein alternative form:
- Gnas (PMID 12376418)

Terbutaline results in decreased secretion of protein:
- Tnf (PMID 12423672)

Interactions in context:
- Terbutaline inhibits the reaction [Iodocyanopindolol binds to ADRB1 protein] (PMID 8096834)
- ADRB2 protein promotes the reaction [Terbutaline inhibits the reaction [Lipopolysaccharides results in increased activity of MAPK1 protein]] (PMID 10469353)
- ADRB2 protein promotes the reaction [Terbutaline inhibits the reaction [Lipopolysaccharides results in increased activity of MAPK3 protein]] (PMID 10469353)
- ADRB2 protein promotes the reaction [Terbutaline inhibits the reaction [Lipopolysaccharides results in increased expression of IL6 protein]] (PMID 11096136)
- ADRB2 protein promotes the reaction [Terbutaline inhibits the reaction [Lipopolysaccharides results in increased expression of TNF mRNA]] (PMID 11096136)
- ADRB2 protein promotes the reaction [Terbutaline inhibits the reaction [Lipopolysaccharides results in increased expression of TNF protein]] (PMID 10857765, 11096136)
- ADRB2 protein promotes the reaction [Terbutaline promotes the reaction [Lipopolysaccharides results in increased expression of IL6 mRNA]] (PMID 11096136)
- CGP 20712A inhibits the reaction [[Terbutaline binds to and results in increased activity of ADRB2 protein] which results in decreased susceptibility to Phenylephrine] (PMID 16474418)
- ICI 118551 inhibits the reaction [[Terbutaline binds to and results in increased activity of ADRB2 protein] which results in decreased uptake of Levodopa] (PMID 10894789)
- ICI 118551 inhibits the reaction [[Terbutaline binds to and results in increased activity of ADRB2 protein] which results in increased abundance of Dopamine] (PMID 10894789)
- ICI 118551 inhibits the reaction [Terbutaline results in increased activity of ADRB2 protein] (PMID 20054151)
- Pertussis Toxin promotes the reaction [[Terbutaline binds to and results in increased activity of ADRB2 protein] which results in decreased susceptibility to Phenylephrine] (PMID 16474418)
- Terbutaline binds to and results in increased activity of ADRB2 protein (PMID 10094932, 10192281, 10372813)
- [Terbutaline binds to and results in increased activity of ADRB2 protein] which affects the abundance of Calcium (PMID 10372813)
- [Terbutaline binds to and results in increased activity of ADRB2 protein] which results in decreased susceptibility to Phenylephrine (PMID 16474418)
- [Terbutaline binds to and results in increased activity of ADRB2 protein] which results in decreased uptake of Levodopa (PMID 10894789)
- [Terbutaline binds to and results in increased activity of ADRB2 protein] which results in increased abundance of Dopamine (PMID 10894789)
- [Terbutaline binds to and results in increased activity of ADRB2 protein] which results in increased expression of TNF protein (PMID 10094932)
- [Terbutaline results in increased activity of ADRB2 protein] which results in increased abundance of Cyclic AMP (PMID 10857765)
- [Terbutaline results in increased activity of ADRB2 protein] which results in increased secretion of Histamine (PMID 11164953)
- [Terbutaline results in increased activity of ADRB2 protein] which results in increased transport of Chlorides (PMID 20054151)
- [Terbutaline results in increased activity of ADRB2 protein] which results in increased transport of Sodium (PMID 20054151)
- Terbutaline binds to and results in increased activity of ADRB3 protein (PMID 7815362)
- Cycloheximide inhibits the reaction [Terbutaline results in increased activity of AOC1 protein] (PMID 2860926)
- Dactinomycin inhibits the reaction [Terbutaline results in increased activity of AOC1 protein] (PMID 2860926)
- Propranolol inhibits the reaction [Terbutaline results in increased expression of ATP1A1 mRNA] (PMID 9700104)
- [Terbutaline results in increased expression of ATP1A1 protein] which results in increased transport of Sodium (PMID 19880505, 9700104)
- ICI 118551 inhibits the reaction [Terbutaline inhibits the reaction [Lipopolysaccharides results in increased expression of IL6 protein]] (PMID 11096136)
- ICI 118551 inhibits the reaction [Terbutaline promotes the reaction [Lipopolysaccharides results in increased expression of IL6 mRNA]] (PMID 11096136)
- Terbutaline affects the reaction [Lipopolysaccharides results in increased expression of IL6 mRNA] (PMID 10469353, 11096136)
- Terbutaline affects the reaction [Lipopolysaccharides results in increased expression of IL6 protein] (PMID 10469353)
- Terbutaline inhibits the reaction [Lipopolysaccharides results in increased expression of IL6 protein] (PMID 11096136)
- Terbutaline inhibits the reaction [Lipopolysaccharides results in increased secretion of IL6 protein] (PMID 10525314)
- Terbutaline promotes the reaction [Lipopolysaccharides results in increased expression of IL6 protein] (PMID 10857765)
- ICI 118551 inhibits the reaction [Terbutaline inhibits the reaction [Lipopolysaccharides results in increased activity of MAPK1 protein]] (PMID 12608646)
- Terbutaline inhibits the reaction [Lipopolysaccharides results in increased activity of MAPK1 protein] (PMID 10469353, 10857765, 12608646)
- ICI 118551 inhibits the reaction [Terbutaline inhibits the reaction [Lipopolysaccharides results in increased activity of MAPK3 protein]] (PMID 12608646)
- Terbutaline inhibits the reaction [Lipopolysaccharides results in increased activity of MAPK3 protein] (PMID 10469353, 10857765, 12608646)
- PAFAH1B1 protein promotes the reaction [Terbutaline results in increased secretion of Phosphatidylcholines] (PMID 12013527)
- Propranolol inhibits the reaction [Terbutaline results in increased expression of SCNN1A mRNA] (PMID 9700104)
- SCNN1A protein results in increased susceptibility to Terbutaline (PMID 16258001)
- Brefeldin A inhibits the reaction [Terbutaline inhibits the reaction [Oxygen deficiency results in decreased expression of SCNN1B protein]] (PMID 12608646)
- Terbutaline inhibits the reaction [Oxygen deficiency results in decreased expression of SCNN1B protein] (PMID 12372821)
- Brefeldin A inhibits the reaction [Terbutaline inhibits the reaction [Oxygen deficiency results in decreased expression of SCNN1G protein]] (PMID 12608646)
- Terbutaline inhibits the reaction [Oxygen deficiency results in decreased expression of SCNN1G protein] (PMID 12372821)
- [Terbutaline co-treated with Tetradecanoylphorbol Acetate] results in increased expression of SFTPD protein (PMID 9476903)
- ICI 118551 inhibits the reaction [Terbutaline inhibits the reaction [Lipopolysaccharides results in increased expression of TNF mRNA]] (PMID 11096136)
- ICI 118551 inhibits the reaction [Terbutaline inhibits the reaction [Lipopolysaccharides results in increased expression of TNF protein]] (PMID 10857765, 11096136)
- Terbutaline inhibits the reaction [Lipopolysaccharides results in increased expression of TNF mRNA] (PMID 10857765, 11096136)
- Terbutaline inhibits the reaction [Lipopolysaccharides results in increased expression of TNF protein] (PMID 10469353, 10857765, 11096136)
- Terbutaline inhibits the reaction [Lipopolysaccharides results in increased secretion of TNF protein] (PMID 10525314)

Effects on cell and tissue processes:
- Propranolol inhibits the reaction [Terbutaline results in increased glial cell fate commitment], in Neural Stem Cells, Cells, Cultured (PMID 29524569)
- Terbutaline results in increased glial cell fate commitment, in Neural Stem Cells, Cells, Cultured (PMID 29524569)
- Terbutaline results in increased negative regulation of dopaminergic neuron differentiation, in PC12 Cells (PMID 29524569)
- [Terbutaline results in increased negative regulation of dopaminergic neuron differentiation] which results in decreased expression of TH protein, in PC12 Cells (PMID 29524569)
- Dexamethasone promotes the reaction [Terbutaline results in increased negative regulation of glial cell proliferation], in Neuroglia, Cell Line, Tumor (PMID 29524569)
- Terbutaline promotes the reaction [Dexamethasone results in increased negative regulation of glial cell proliferation], in Neuroglia, Cell Line, Tumor (PMID 29524569)
- Terbutaline results in increased negative regulation of glial cell proliferation, in Neuroglia, Cell Line, Tumor (PMID 29524569)
- Propranolol inhibits the reaction [Terbutaline results in increased negative regulation of neuroblast proliferation], in Neural Stem Cells, Cells, Cultured (PMID 29524569)
- Terbutaline results in increased negative regulation of neuroblast proliferation, in Neural Stem Cells, Cells, Cultured (PMID 29524569)
- [Dexamethasone results in increased susceptibility to Terbutaline] which results in increased positive regulation of glial cell differentiation, in Neuroglia, Cell Line, Tumor (PMID 29524569)
- Terbutaline promotes the reaction [Dexamethasone results in increased positive regulation of glial cell differentiation], in Neuroglia, Cell Line, Tumor (PMID 29524569)
- benzamil inhibits the reaction [Terbutaline results in increased regulation of cell size], in Fetus, Lung, Epithelial Cells (PMID 8661497)
- Calcium deficiency inhibits the reaction [Terbutaline results in increased regulation of cell size], in Fetus, Lung, Epithelial Cells (PMID 8661497)
- Quinine inhibits the reaction [Terbutaline results in decreased regulation of cell size], in Fetus, Lung, Epithelial Cells (PMID 8661497)
- Terbutaline results in decreased regulation of cell size, in Fetus, Lung, Epithelial Cells (PMID 8661497)
- Terbutaline results in increased regulation of cell size, in Fetus, Lung, Epithelial Cells (PMID 8661497)
- Terbutaline results in increased vasodilation, in Lung, Blood Vessels (PMID 9751225)
